Kinetic measurements of one enzymatic reaction
Bifidobacterium adolescentis: glucosylglycerate phosphorylase (EC 2.4.1.352), sucP (A0ZZH6). Source: Glucosylglycerate Phosphorylase, an Enzyme with Novel Specificity Involved in Compatible Solute Metabolism (PMID 28754708).
  - reverse direction; rate law Michaelis-Menten; 42 °C; concentration(D-Glycerate) 0 to 0.5 M, concentration(unknown compound) 0.5 mg/ml, concentration(alpha-D-Glucose 1-phosphate) 0.05 M, Km(D-Glycerate) 0.353 ± 0.078 M
Escherichia coli: glucosylglycerate phosphorylase (EC 2.4.1.352), ycjM (P76041). Source: Glucosylglycerate Phosphorylase, an Enzyme with Novel Specificity Involved in Compatible Solute Metabolism (PMID 28754708).
  - reverse direction; rate law Michaelis-Menten; recombinant; 30 °C; Km(D-Glycerate) 0.0034 ± 0.0009 M, concentration(alpha-D-Glucose 1-phosphate) 0.05 M, concentration(D-Glycerate) 0 to 0.015 M
Escherichia coli: glucosylglycerate phosphorylase (EC 2.4.1.352), ycjM (P76041). Source: Discovery of a Kojibiose Phosphorylase in Escherichia coli K-12 (PMID 29684280).
  - forward direction; rate law Michaelis-Menten; recombinant; 30 °C; concentration(Glucosylglycerate) 0 to 0.00035 M, Km(Glucosylglycerate) 6.9e-05 ± 2e-06 M, concentration(unknown compound) 2.5e-07 M, kcat 2.1 ± 0.2 s^-1, kcat/Km(Glucosylglycerate) 3.1e+04 ± 1000 M^-1 s^-1, concentration(Phosphate) 0.02 M
  - forward direction; rate law Michaelis-Menten; recombinant; 30 °C; concentration(Glucosylglycerate) 1e-06 M, concentration(unknown compound) 2.5e-07 M, kcat 2.4 ± 0.4 s^-1, Km(Phosphate) 0.0022 ± 0.0005 M, concentration(Phosphate) 0 to 0.02 M, kcat/Km(Phosphate) 1100 ± 200 M^-1 s^-1
  - reverse direction; rate law Michaelis-Menten; recombinant; 30 °C; kcat/Km(alpha-D-Glucose 1-phosphate) 3.7e+04 ± 3000 M^-1 s^-1, concentration(alpha-D-Glucose 1-phosphate) 0 to 0.02 M, concentration(unknown compound) 2.5e-09 M, kcat 350 ± 2 s^-1, Km(alpha-D-Glucose 1-phosphate) 0.0094 ± 0.0014 M, concentration(D-Glycerate) 0.004 M
  - reverse direction; rate law Michaelis-Menten; recombinant; 30 °C; kcat/Km(D-Glycerate) 6.7e+04 ± 5000 M^-1 s^-1, Km(D-Glycerate) 0.0044 ± 0.0005 M, kcat 295 ± 4 s^-1, concentration(alpha-D-Glucose 1-phosphate) 0.01 M, concentration(unknown compound) 2.5e-09 M
Meiothermus silvanus: glucosylglycerate phosphorylase (EC 2.4.1.352), Mesil_0665 (D7BAR0). Source: Glucosylglycerate Phosphorylase, an Enzyme with Novel Specificity Involved in Compatible Solute Metabolism (PMID 28754708).
  - forward direction; rate law Michaelis-Menten; recombinant; 42 °C; kcat/Km(Glucosylglycerate) 240 M^-1 s^-1, concentration(Phosphate) 0.1 M, kcat 0.83 ± 0.17 s^-1, Km(Glucosylglycerate) 0.0035 ± 0.0005 M, concentration(Glucosylglycerate) 0 to 0.02 M, concentration(unknown compound) 0.02 mg/ml
  - forward direction; rate law Michaelis-Menten; recombinant; 42 °C; kcat/Km(Phosphate) 400 M^-1 s^-1, concentration(unknown compound) 0.02 mg/ml, concentration(Glucosylglycerate) 0.02 M, Km(Phosphate) 0.0025 ± 0.0004 M, kcat 0.98 ± 0.15 s^-1, concentration(Phosphate) 0 to 0.1 M
  - reverse direction; rate law Michaelis-Menten; recombinant; 42 °C; concentration(D-Glycerate) 0.02 M, kcat 96 ± 4 s^-1, concentration(alpha-D-Glucose 1-phosphate) 0 to 0.1 M, Km(alpha-D-Glucose 1-phosphate) 0.0081 ± 0.0006 M, kcat/Km(alpha-D-Glucose 1-phosphate) 1.18e+04 M^-1 s^-1, concentration(unknown compound) 0.0032 mg/ml
  - reverse direction; rate law Michaelis-Menten; recombinant; 42 °C; concentration(alpha-D-Glucose 1-phosphate) 0.1 M, kcat/Km(D-Glycerate) 4.94e+04 M^-1 s^-1, kcat 128 ± 6 s^-1, concentration(D-Glycerate) 0 to 0.02 M, concentration(unknown compound) 0.0032 mg/ml, Km(D-Glycerate) 0.0026 ± 0.0005 M
Spirochaeta thermophila: glucosylglycerate phosphorylase (EC 2.4.1.352), Spith_0877 (G0GBS4). Source: Glucosylglycerate Phosphorylase, an Enzyme with Novel Specificity Involved in Compatible Solute Metabolism (PMID 28754708).
  - reverse direction; rate law Michaelis-Menten; recombinant; 42 °C; Km(D-Glycerate) 0.0008 ± 0.0003 M, concentration(alpha-D-Glucose 1-phosphate) 0.05 M, concentration(D-Glycerate) 0 to 0.015 M, concentration(unknown compound) 0.005 mg/ml
Streptococcus mutans: glucosylglycerate phosphorylase (EC 2.4.1.352), gtfA (P10249). Source: Glucosylglycerate Phosphorylase, an Enzyme with Novel Specificity Involved in Compatible Solute Metabolism (PMID 28754708).
  - reverse direction; rate law Michaelis-Menten; 30 °C; concentration(unknown compound) 0.5 mg/ml, concentration(alpha-D-Glucose 1-phosphate) 0.05 M, concentration(D-Glycerate) 0 to 0.5 M, Km(D-Glycerate) 0.175 ± 0.058 M
Thermoanaerobacterium thermosaccharolyticum: glucosylglycerate phosphorylase (EC 2.4.1.352), spp (D9TT09). Source: Glucosylglycerate Phosphorylase, an Enzyme with Novel Specificity Involved in Compatible Solute Metabolism (PMID 28754708).
  - reverse direction; rate law Michaelis-Menten; 42 °C; concentration(unknown compound) 0.5 mg/ml, concentration(alpha-D-Glucose 1-phosphate) 0.05 M, concentration(D-Glycerate) 0 to 0.5 M, Km(D-Glycerate) 0.162 ± 0.071 M

Reaction: Phosphate + Glucosylglycerate <-> alpha-D-Glucose 1-phosphate + D-Glycerate (SABIO-RK)